Pathway figure: Sequential analysis of myocardial gene expression with phenotypic change: Use of cross-platform concordance to strengthen biologic relevance
Paper: Sequential analysis of myocardial gene expression with phenotypic change: Use of cross-platform concordance to strengthen biologic relevance. Lee S. Toni, et al. PLoS One. 2019;14(8):e0221519. PMC6716635, F3
Automatic matches of the figure's words to Homo sapiens gene names (unchecked): E2F1, ALDH2, CKM, APOA1, CCN2, ATP2A2, HEY2, VDR, KCNJ2, RCAN1, ACE2, KCNJ5, NPPB, NPR3, RAF1, FOXM1, MYL3, BCL6, THBS4, SLC9A1
Automatic matches of the figure's words to Mus musculus gene names (unchecked): E2f1, Aldh2, Ckm, Apoa1, Ce2, Ccn2, Atp2a2, Hey2, Vdr, Kcnj2, Rcan1, Ace2, Kcnj5, Nppb, Npr3, Raf1, Foxm1, Myl3, Bcl6, Thbs4, Slc9a1

Caption: Colors indicate predicted effect of transcript on biological function or disease in center of circular diagram. (A) Dysfunction of heart. (B) Failure of heart. (C) Cell death of heart. (D) Dilated cardiomyopathy.
